MNXR96123: ADP/ATP transporter, endoplasmic reticulum

Reaction: ATP [side 1] + ADP [side 2] = ATP [side 2] + ADP [side 1]
Mass and charge balanced. Transport between compartments.
EC numbers: 2.7.4.6 (nucleoside-diphosphate kinase)

The same reaction in each source database:
- BiGG ATP1ter (ADP/ATP transporter, endoplasmic reticulum): ADP C10H12N5O10P2 [cytosol] + ATP C10H12N5O13P3 [endoplasmic reticulum] = ATP C10H12N5O13P3 [cytosol] + ADP C10H12N5O10P2 [endoplasmic reticulum]
- BiGG ATPt (ADP/ATP transporter): ADP C10H12N5O10P2 [cytosol] + ATP C10H12N5O13P3 [extracellular] = ATP C10H12N5O13P3 [cytosol] + ADP C10H12N5O10P2 [extracellular]
- BiGG ATPt_h (ADP/ATP antiport, chloroplast): ATP C10H12N5O13P3 [cytosol] + ADP C10H12N5O10P2 [chloroplast] = ADP C10H12N5O10P2 [cytosol] + ATP C10H12N5O13P3 [chloroplast]
- BiGG ATPtg (ADP/ATP Transporter, Golgi): ADP C10H12N5O10P2 [cytosol] + ATP C10H12N5O13P3 [Golgi] = ATP C10H12N5O13P3 [cytosol] + ADP C10H12N5O10P2 [Golgi]
- BiGG ATPtm (ADP/ATP transporter, mitochondrial): ATP C10H12N5O13P3 [cytosol] + ADP C10H12N5O10P2 [mitochondrion] = ADP C10H12N5O10P2 [cytosol] + ATP C10H12N5O13P3 [mitochondrion]
- BiGG r0859 (Postulated Transport Reaction): ADP C10H12N5O10P2 [cytosol] + ATP C10H12N5O13P3 [lysosome] = ATP C10H12N5O13P3 [cytosol] + ADP C10H12N5O10P2 [lysosome]
- BiGG r0860 (Utilized transport): ATP C10H12N5O13P3 [cytosol] + ADP C10H12N5O10P2 [peroxisome] = ADP C10H12N5O10P2 [cytosol] + ATP C10H12N5O13P3 [peroxisome]
- KEGG R00124#2 (ATP:ADP phosphatransferase): ATP [inside] + ADP [outside] <=> ADP [inside] + ATP [outside]
- Rhea 34999: ADP(in) + ATP(out) = ADP(out) + ATP(in)
- ModelSEED rxn29240 (TRANS-RXN4LZ-6924.cd): ATP [outside] + ADP [inside] = ATP [inside] + ADP [outside]
- ModelSEED rxn34160 (JM_Cre_737; TRANS-RXN4LZ-6924.cd): ATP [outside] + ADP [inside] = ATP [inside] + ADP [outside]
- VMH ATP1ter: ATP [cytosol] + ADP [endoplasmic reticulum] => ADP [cytosol] + ATP [endoplasmic reticulum]
- VMH ATPtg: ATP [cytosol] + ADP [Golgi] => ADP [cytosol] + ATP [Golgi]
- VMH ATPtm: ADP [cytosol] + ATP [mitochondrion] => ATP [cytosol] + ADP [mitochondrion]
- VMH r0859: ATP [cytosol] + ADP [lysosome] => ADP [cytosol] + ATP [lysosome]
- VMH r0860: ADP [cytosol] + ATP [peroxisome] => ATP [cytosol] + ADP [peroxisome]
